# FBXO25 (F-box protein 25)

Organism: Homo sapiens
Source: PhosphoSitePlus regulatory sites

Modified sites with a known effect (1):
- S178 phosphorylation: DLLQDLSsTLCILIR | function: protein degradation; intracellular localization | process: apoptosis, induced | note: protein degradation of HAX1 | PMID 25419709

Protein type: UBIQUITIN LIGASE; Ubiquitin conjugating system; Ubiquitin ligase
UniProt: Q8TCJ0
